Ganglioside GP1c (d18:1(4E))

SwissLipids class SLM:000489923.
Abbreviation: GP1c(d18:1(4E))
Synonyms: alpha-N-acetylneuraminosyl-(2->8)-alpha-N-acetylneuraminosyl-(2->3)-beta-D-galactosyl-(1->3)-N-acetyl-beta-D-galactosaminyl-(1->4)-[alpha-N-acetylneuraminosyl-(2->8)-alpha-N-acetylneuraminosyl-(2->8)-alpha-N-acetylneuraminosyl-(2->3)]-beta-D-galactosyl-(1->4)-beta-D-glucosyl-(1<->1')-ceramide | alpha-N-acetylneuraminosyl-(2->8)-alpha-N-acetylneuraminosyl-(2->3)-beta-D-galactosyl-(1->3)-N-acetyl-beta-D-galactosaminyl-(1->4)-[alpha-N-acetylneuraminosyl-(2->8)-alpha-N-acetylneuraminosyl-(2->8)-alpha-N-acetylneuraminosyl-(2->3)]-beta-D-galactosyl-(1->4)-beta-D-glucosyl-(1<->1')-N-acyl-sphing-4-enine | Ganglioside GP1c (d18:1(4E))
Parent class: Ganglioside GP1c
Formula: C100H159N7O63R
SMILES: [C@]1(O[C@]([C@@H]([C@H](C1)O)NC(C)=O)([C@@H]([C@H](O[C@]2(O[C@]([C@@H]([C@H](C2)O)NC(C)=O)([C@@H]([C@@H](CO)O)O)[H])C(=O)[O-])CO)O)[H])(O[C@H]3[C@H]([C@H](O[C@H]([C@@H]3O)O[C@@H]4[C@H]([C@H](O[C@@H]5[C@H](O[C@]6(O[C@]([C@@H]([C@H](C6)O)NC(C)=O)([C@@H]([C@H](O[C@]7(O[C@]([C@@H]([C@H](C7)O)NC(C)=O)([C@@H]([C@@H](CO)O[C@]8(O[C@]([C@@H]([C@H](C8)O)NC(C)=O)([C@@H]([C@@H](CO)O)O)[H])C(=O)[O-])O)[H])C(=O)[O-])CO)O)[H])C([O-])=O)[C@H]([C@H](O[C@@H]9[C@H](O[C@@H](OC[C@@H]([C@@H](/C=C/CCCCCCCCCCCCC)O)NC(=O)*)[C@@H]([C@H]9O)O)CO)O[C@@H]5CO)O)O[C@H](CO)[C@@H]4O)NC(C)=O)CO)O)C([O-])=O
ChEBI: CHEBI:87792
Lipid structures in the class: 85
PMIDs: 1606358